MES1 (SGD:S000003496)
Organism: Saccharomyces cerevisiae S288C
Type: Gene Ontology causal activity model

Annotated activities:
- MES1 has methionine-tRNA ligase activity [PMID 3312199]
- MES1 has no recorded biological process [GO_REF:000015]
- MES1 has zinc ion binding [PMID 30358795]
Other statements:
- MES1 (located in cytoplasm) [PMID 3905796]
- MES1 (part of methionyl glutamyl tRNA synthetase complex) [PMID 11069915]